MNXR202062: reaction in the MetaNetX namespace

Reaction: tRNA(Val) (MNXM1091282) + L-threonine (MNXM142) = L-threonyl-tRNA(Val) (MNXM1563391) + H2O (WATER)
Not balanced or not checked.

The same reaction in each source database:
- Rhea 74231: L-threonyl-tRNA(Val) + H2O = tRNA(Val) + L-threonine
